Published model iMA945: Sulfur metabolism
Organism: an organism that the file does not name
1 reaction.
The model file names no subsystems; reactions are grouped by the subsystem or pathway that their identifiers have in BiGG, VMH, KEGG or MetaCyc, so a group may be only a fragment of its pathway.

1. sulfite reductase (NADPH2)
   5 h + 3 nadph + so3 -> 3 h2o + h2s + 3 nadp  (cytoplasm)